Regulator: HAA1
Species: Saccharomyces cerevisiae S288C
Database: Saccharomyces Genome Database
Regulator gene: YPR008W, Haa1p

Activated targets (9):
- YRO2 (YBR054W), Yro2p: microarray RNA expression level
- PHM8 (YER037W), bifunctional nucleotidase/lysophosphatidic acid phosphatase: microarray RNA expression level
- COM2 (YER130C), Com2p: microarray RNA expression level
- TPO2 (YGR138C), spermine transporter: microarray RNA expression level
- YLR297W, uncharacterized protein: microarray RNA expression level
- YGP1 (YNL160W), Ygp1p: microarray RNA expression level
- GRE1 (YPL223C), Gre1p: microarray RNA expression level
- TPO3 (YPR156C), spermine transporter: microarray RNA expression level
- TDA6 (YPR157W), Tda6p: microarray RNA expression level
